Antimony trisulfide
KEGG compound C19328

[Properties]
* Formula: Sb2S3
* Exact mass: 337.7238
* Mol weight: 339.72

[Comment]
* Same as: D02960

[Cross-references]
* CAS: 1345-04-6
* PubChem: 124490000
